Pathway figure: Prostanoid Metabolites as Biomarkers in Human Disease
Paper: Prostanoid Metabolites as Biomarkers in Human Disease. Helena Idborg, et al. Metabolites. 2022 Aug;12(8):721. PMC9414732, F2

Caption: Major metabolic pathway of PGE2. Metabolites on a red background are regarded as major plasma metabolites; metabolites on a yellow background are major urinary metabolites. The red arrow indicates reduction, the green, blue, or yellow arrows oxidation, and the grey arrows non-enzymatic/albumin mediated reactions. 1, 15-hydroxyprostaglandin Dehydrogenase (15-PGDH, EC 1.1.1.141); 2, 15-oxo-prostaglandin Δ13-reductase (EC 1.3.1.48); 3, enzymatic β-oxidation; 4, enzymatic ω-oxidation; 5, non-enzymatic degradation; 6, albumin-mediated degradation.
